Relations of Homo sapiens RPL31P49 in Comparative Toxicogenomics Database, through Pathway Commons

RPL31P49 is affected by chloropicrin [PMID 28476498].